Source: MetaCyc pathway diagram

Processes:
1. D-glucarate => 5-dehydro-4-deoxy-D-glucarate + H2O
   catalysed by: GudD; GudD (needs or is activated by Mg2+) (inhibited by xylarohydroxamate, p-chloromercuriphenylsulfonate, 4-deoxy-D-glucarate, Co2+, L-tartrate, D-galactarate, D-idarate, Mn2+)
2. 5-dehydro-4-deoxy-D-glucarate + H+ => CO2 + 2,5-dioxopentanoate + H2O
   catalysed by: KdgD; 5-dehydro-4-deoxy-D-glucarate dehydratase (inhibited by p-chloromercuriphenylsulfonate, iodoacetate, iodoacetamide)
3. NADP+ + H2O + 2,5-dioxopentanoate => 2 H+ + 2-oxoglutarate + NADPH
   catalysed by: α-ketoglutarate semialdehyde dehydrogenase (D-glucarate-induced isozyme); α-ketoglutarate semialdehyde dehydrogenase; LhpG

Pathway name: D-glucarate degradation II

Identifier: PWY-6499
